MNXR120173: very-long-chain acyl-CoA dehydrogenase

Reaction: (2E)-hexadecenoyl-CoA + a reduced electron-transfer flavoprotein = hexadecanoyl-CoA + an oxidized electron-transfer flavoprotein
Not balanced or not checked.
Compounds:
- (2E)-hexadecenoyl-CoA (MNXM1104633; chebi:61526), C37H60N7O17P3S, charge -4, SMILES CCCCCCCCCCCCC/C=C/C(=O)SCCNC(=O)CCNC(=O)[C@H](O)C(C)(C)COP(=O)([O-])OP(=O)([O-])OC[C@H]1O[C@@H](N2C=NC3=C2N=CN=C3N)[C@H](O)[C@@H]1OP(=O)([O-])[O-]
- a reduced electron-transfer flavoprotein (MNXM2229; metacycM:ETF-Reduced), C13H13N4O2*, charge 0, SMILES [*]CN1C2=C(C=C(C)C(C)=C2)NC2=C1NC(=O)NC2=O
- hexadecanoyl-CoA (MNXM1106160; chebi:57379), C37H62N7O17P3S, charge -4, SMILES CCCCCCCCCCCCCCCC(=O)SCCNC(=O)CCNC(=O)[C@H](O)C(C)(C)COP(=O)([O-])OP(=O)([O-])OC[C@H]1O[C@@H](N2C=NC3=C2N=CN=C3N)[C@H](O)[C@@H]1OP(=O)([O-])[O-]
- an oxidized electron-transfer flavoprotein (MNXM53428; metacycM:ETF-Oxidized), C13H10N4O2*, charge -1, SMILES [*]CN1C2=CC(C)=C(C)C=C2N=C2C(=O)[N-]C(=O)N=C21
EC numbers: 1.3.8.9 (very-long-chain acyl-CoA dehydrogenase)

The same reaction in each source database:
- MetaCyc RXN-16540: palmitoyl-CoA + an oxidized electron-transfer flavoprotein + H+ => (2E)-hexadec-2-enoyl-CoA + a reduced electron-transfer flavoprotein
- ModelSEED rxn46915: H+ + Palmitoyl-CoA + ETF-Oxidized = (2E)-Hexadecenoyl-CoA + ETF-Reduced
